Organism: Homo sapiens
Modification: phosphorylation

Substrates and sites (the sources may list a subunit or partner of the modifying enzyme):
CLSPN: Ser984 [SIGNOR; PMID 18082599]

Enzyme: PI4K2A
Protein name: Phosphatidylinositol 4-kinase type 2-alpha